MNXR183722: reaction in the MetaNetX namespace

Reaction: L-glutamyl-glutamyl-carrier-proteins + diphosphate + AMP = ATP + ACP + L-glutamate
Not balanced or not checked.
EC numbers: 6.2.1.ah

The same reaction in each source database:
- ModelSEED rxn40880: ATP + L-Glutamate + ACP = PPi + AMP + L-glutamyl-glutamyl-carrier-proteins
